# fadB, fused 3-hydroxybutyryl-CoA epimerase/delta(3)-cis-delta(2)-trans-enoyl-CoA isomerase/enoyl-CoA hydratase/3-hydroxyacyl-CoA dehydrogenase (Escherichia coli K-12)

Lipid-related gene in the LIPID MAPS Proteome Database (LMP007717). Gene ID 948336. UniProt P21177.

Synonyms: ECK3838; JW3822; oldB
Summary: FadR regulon. [More information is available at EcoGene: EG10279]. The alpha subunit has four enzymatic activities associated with it. [More information is available at EcoCyc: EG10279].
Biophysicochemical Properties: Kinetic parameters: KM=53 uM for crotonyl-CoA (for enoyl-CoA hydratase activity) {ECO:0000269 PubMed:1748662, ECO:0000269 PubMed:8454629, ECO:0000269 PubMed:8755745}; KM=8.7 mM for L-3-hydroxy-4-trans-decenoyl-CoA (for enoyl-CoA hydratase activity) {ECO:0000269 PubMed:1748662, ECO:0000269 PubMed:8454629, ECO:0000269 PubMed:8755745}; KM=38 mM for D-3-hydroxy-4-trans-decenoyl-CoA (for enoyl-CoA hydratase activity) {ECO:0000269 PubMed:1748662, ECO:0000269 PubMed:8454629, ECO:0000269 PubMed:8755745}; KM=5.8 uM for 3-cis-tetradecenoyl-CoA (for Delta(3)-cis- Delta(2)-trans-enoyl-CoA isomerase activity) {ECO:0000269 PubMed:1748662, ECO:0000269 PubMed:8454629, ECO:0000269 PubMed:8755745}; KM=69 uM for acetoacetyl-CoA (for 3-hydroxyacyl-CoA dehydrogenase activity) {ECO:0000269 PubMed:1748662, ECO:0000269 PubMed:8454629, ECO:0000269 PubMed:8755745}; KM=2.0 uM for NADH (for 3-hydroxyacyl-CoA dehydrogenase activity) {ECO:0000269 PubMed:1748662, ECO:0000269 PubMed:8454629, ECO:0000269 PubMed:8755745};
Catalytic Activity: (3S)-3-hydroxyacyl-CoA = trans-2(or 3)-enoyl- CoA + H(2)O. {ECO:0000255 HAMAP-Rule:MF_01621}.
Catalytic Activity: (3Z)-dodec-3-enoyl-CoA = (2E)-dodec-2-enoyl- CoA. {ECO:0000255 HAMAP-Rule:MF_01621}.
Catalytic Activity: (S)-3-hydroxyacyl-CoA + NAD(+) = 3-oxoacyl-CoA + NADH. {ECO:0000255 HAMAP-Rule:MF_01621}.
Catalytic Activity: (S)-3-hydroxybutanoyl-CoA = (R)-3- hydroxybutanoyl-CoA. {ECO:0000255 HAMAP-Rule:MF_01621}.
Function: Involved in the aerobic and anaerobic degradation of long-chain fatty acids via beta-oxidation cycle. Catalyzes the formation of 3-oxoacyl-CoA from enoyl-CoA via L-3-hydroxyacyl-CoA. It can also use D-3-hydroxyacyl-CoA and cis-3-enoyl-CoA as substrate. {ECO:0000255 HAMAP-Rule:MF_01621, ECO:0000269 PubMed:12535077, ECO:0000269 PubMed:1748662, ECO:0000269 PubMed:368024, ECO:0000269 PubMed:8454629, ECO:0000269 PubMed:8755745}.
Induction: Repressed by FadR in the absence of LCFAs (fatty acids of, at least, 12 carbon atoms). When LCFAs are present in the medium, they are converted to long-chain acyl-CoAs which bind to FadR resulting in its release from the DNA and thus derepression of the transcription.
Pathway: Lipid metabolism; fatty acid beta-oxidation. {ECO:0000255 HAMAP-Rule:MF_01621}.
Similarity: In the C-terminal section; belongs to the 3- hydroxyacyl-CoA dehydrogenase family. {ECO:0000255 HAMAP- Rule:MF_01621}.
Similarity: In the N-terminal section; belongs to the enoyl-CoA hydratase/isomerase family. {ECO:0000255 HAMAP-Rule:MF_01621}.
Subunit: Heterotetramer of two alpha chains (FadB) and two beta chains (FadA). {ECO:0000255 HAMAP-Rule:MF_01621, ECO:0000269 PubMed:368024}.
KEGG pathways: beta-Alanine metabolism; beta-Oxidation; Biosynthesis of secondary metabolites; Biosynthesis of unsaturated fatty acids; Butanoate metabolism; Caprolactam degradation; Carbon metabolism; Fatty acid degradation; Fatty acid metabolism; Geraniol degradation; Limonene and pinene degradation; Lysine degradation; Metabolic pathways; Microbial metabolism in diverse environments; Propanoate metabolism; Tryptophan metabolism; Valine, leucine and isoleucine degradation
BioCyc pathways: fatty acid beta-oxidation I; fatty acid beta-oxidation II (core pathway); fatty acid beta-oxidation III (unsaturated, odd number); methyl ketone biosynthesis; oleate beta-oxidation; superpathway of glyoxylate cycle; valine degradation I
GO function: 3-hydroxyacyl-CoA dehydrogenase activity (IDA); 3-hydroxybutyryl-CoA epimerase activity (IDA); coenzyme binding (IEA); dodecenoyl-CoA delta-isomerase activity (IDA); enoyl-CoA hydratase activity (IDA)
GO process: fatty acid beta-oxidation (IDA)
GO component: fatty acid beta-oxidation multienzyme complex (IEA)
Domains: 3-hydroxyacyl-CoA dehydrogenase, C-terminal; 3-hydroxyacyl-CoA dehydrogenase, NAD binding; 3-hydroxyacyl-CoA dehydrogenase, conserved site; 6-phosphogluconate dehydrogenase, C-terminal-like; ClpP/crotonase-like domain; Crotonase_core_superfam; Dehydrogenase, multihelical; Enoyl-CoA hydratase/isomerase, conserved site; FadB; NAD(P)-binding domain